Mc4r (MGI:MGI:99457)
GO-CAM causal activity model. Organism: Mus musculus.

Annotated activities:
- Mc4r has melanocortin receptor activity [PMID 9454589]
- Mc4r has melanocyte-stimulating hormone receptor activity [PMID 9454589]
- Mc4r acts causally upstream of or within regulation of metabolic process [PMID 12796784]
- Mc4r acts causally upstream of or within insulin secretion [PMID 16141392]
- Mc4r acts causally upstream of or within feeding behavior [PMID 12796784]
- Mc4r acts causally upstream of or within response to insulin [PMID 16141392]
- Mc4r has protein binding; input Atrnl1 [PMID 14531729]
- Mc4r has protein binding; input a [PMID 9454589]